RPN4 regulon
Candida glabrata CBS138, YEASTRACT+

Systematic name: CAGL0K01727g
Targets: 1540 genes: 1 with DNA binding evidence, 1540 with expression evidence, 1 with both
Sign: positive means that the factor raises the gene's expression

ChIP (direct evidence; PMID 32571817). Strain KUE100. Condition: Fluconazole. Genes bound (1):
ERG11

ChIP (direct evidence; PMID 32571817). Strain KUE100. Condition: Control. Genes bound (1):
ERG11

lacZ - wt vs mutant promoter sequence (direct evidence; PMID 32571817). Strain KUE100. Condition: Fluconazole. Genes positively regulated (1):
ERG11

lacZ - wt vs mutant promoter sequence (direct evidence; PMID 32571817). Strain KUE100. Condition: Control. Genes positively regulated (1):
ERG11

RNA-seq - wt vs TF mutant (indirect evidence; PMID 32571817). Strain KUE100. Condition: Fluconazole. Genes negatively regulated (9):
CAGL0A00116g, CAGL0B00116g, CAGL0E00105g, CAGL0E00116g, CAGL0E00231g, CAGL0G00121g, CAGL0L04378g, CAGL0M13266g, EPA11

RNA-seq - wt vs TF mutant (indirect evidence; PMID 32571817). Strain KUE100. Condition: Fluconazole. Genes positively regulated (4):
CAGL0A00132g, CAGL0C04939g, CAGL0F00116g, CAGL0M09339g

RNA-seq - wt vs TF mutant (indirect evidence; PMID 32571817). Strain KUE100. Condition: Control. Genes negatively regulated (4):
CAGL0E00231g, CAGL0G02057g, CAGL0H00759g, EPA11

RNA-seq - wt vs TF mutant (indirect evidence; PMID 32571817). Strain KUE100. Condition: Control. Genes positively regulated (3):
CAGL0G08668g, CAGL0I04048g, CAGL0I06710g

RT-PCR - wt vs TF mutant (indirect evidence; PMID 32571817). Strain KUE100. Condition: Fluconazole. Genes positively regulated (1):
ERG11

RNA-seq analysis - WT vs TF Deletion (indirect evidence; PMID 32571817). Strain KUE100. Condition:  Grown in BM until mid-exponential phase. Cells were transferred to fresh medium and harvested after 1h of incubation. Transcription factor gene deletion. Genes positively regulated (553):
ACE2, ACO2, ADI1, AED2, AHP1, ALD4, AP1, ARO10, ARO8, AUS1, AUT4, AWP1, BAT2, BMT5, BNR1, BUD5, CAGL0A00363g, CAGL0A01155g, CAGL0A01177g, CAGL0A01193g, CAGL0A01980g, CAGL0A02002g, CAGL0A02255g, CAGL0A02277g, CAGL0A02728g,
CAGL0A02750g, CAGL0A02772g, CAGL0A02992g, CAGL0A03117g, CAGL0A03432g, CAGL0A03784g, CAGL0A03828g, CAGL0A03883g, HMX1, CAGL0A04015g, CAGL0A04103g, CAGL0A04169g, CAGL0A04235g, CAGL0A04301g, CAGL0A04323g, CAGL0A04345g, CAGL0A04389g, CAGL0A04653g, CAGL0A04675g, CAGL0A04719g, CAGL0A04807g, CAGL0A04829g, CAGL0B00286g, CAGL0B00308g, CAGL0B00330g,
CAGL0B00440g, CAGL0B00748g, CAGL0B01078g, CAGL0B01595g, CAGL0B01875g, CAGL0B01925g, CAGL0B02673g, CAGL0B02981g, CAGL0B03201g, CAGL0B03971g, CAGL0B03993g, CAGL0B04763g, CAGL0B04851g, CAGL0B04895g, CAGL0B04939g, CAGL0B05049g, CAGL0C00495g, CAGL0C00539g, CAGL0C01397g, CAGL0C01727g, CAGL0C01749g, CAGL0C02035g, CAGL0C02123g, CAGL0C03135g, CAGL0C04565g,
CAGL0C04587g, CAGL0C04697g, CAGL0C04917g, CAGL0C05203g, CAGL0C05269g, CAGL0C05555g, CAGL0D00176g, CAGL0D00198g, CAGL0D00726g, CAGL0D01716g, CAGL0D01782g, CAGL0D02310g, CAGL0D02486g, CAGL0D02640g, CAGL0D03036g, CAGL0D03058g, CAGL0D03344g, CAGL0D03432g, CAGL0D03652g, CAGL0D04268g, CAGL0D04642g, RIB5, CAGL0D05412g, CAGL0D05632g, CAGL0D05786g,
CAGL0D06006g, CAGL0D06270g, CAGL0D06292g, CAGL0D06314g, CAGL0D06644g, CAGL0E00649g, CAGL0E00803g, CAGL0E01199g, CAGL0E02233g, CAGL0E02739g, CAGL0E02871g, CAGL0E02959g, CAGL0E03366g, CAGL0E03498g, ISA1, CAGL0E03828g, CAGL0E03916g, CAGL0E04224g, CAGL0E04488g, CAGL0E04906g, CAGL0E05500g, CAGL0E05522g, CAGL0E06490g, FET4, CAGL0F00231g,
CAGL0F00495g, CAGL0F01089g, CAGL0F01111g, CAGL0F01199g, CAGL0F01529g, SHM2, CAGL0F02079g, CAGL0F02101g, CAGL0F02233g, CAGL0F02695g, CAGL0F03135g, CAGL0F03157g, CAGL0F03311g, CAGL0F03685g, CAGL0F03927g, CAGL0F04125g, CAGL0F04323g, CAGL0F04477g, CAGL0F04697g, CAGL0F04719g, CAGL0F04851g, CAGL0F04895g, CAGL0F04939g, CAGL0F05577g, CAGL0F05885g,
CAGL0F06325g, CAGL0F06853g, CAGL0F06875g, CAGL0F07051g, CAGL0F07293g, CAGL0F07469g, CAGL0F07953g, CAGL0F07975g, CAGL0F07997g, CAGL0F08085g, CAGL0F09163g, CAGL0G00748g, CAGL0G00946g, CAGL0G01672g, CAGL0G01694g, CAGL0G01782g, CAGL0G01804g, CAGL0G01881g, CAGL0G02123g, CAGL0G02387g, CAGL0G02453g, CAGL0G02541g, CAGL0G02717g, CAGL0G02739g, CAGL0G03047g,
CAGL0G03443g, CAGL0G03883g, CAGL0G03905g, CAGL0G04213g, CAGL0G04389g, CAGL0G05247g, CAGL0G05467g, CAGL0G05511g, CAGL0G05654g, CAGL0G06226g, CAGL0G06314g, CAGL0G06336g, CAGL0G06468g, CAGL0G06622g, CAGL0G07953g, CAGL0G08129g, GRX4, CAGL0G08217g, CAGL0G08272g, CAGL0G09581g, CAGL0G09801g, CAGL0G09823g, CAGL0H00330g, CAGL0H00572g, CAGL0H00594g,
CAGL0H00704g, CAGL0H00781g, CAGL0H01353g, CAGL0H02101g, CAGL0H02123g, CAGL0H02387g, CAGL0H02695g, CAGL0H02805g, CAGL0H02893g, CAGL0H03707g, CAGL0H04037g, CAGL0H04455g, CAGL0H04609g, CAGL0H05005g, CAGL0H05027g, CAGL0H05049g, CAGL0H05137g, CAGL0H06105g, CAGL0H06193g, CAGL0H06699g, CAGL0H06919g, CAGL0H07007g, CAGL0H07029g, CAGL0H08547g, CAGL0H08602g,
CAGL0H08712g, CAGL0H09350g, CAGL0H09416g, CAGL0H09438g, CAGL0H09504g, CAGL0H09548g, CAGL0H09768g, CAGL0H10274g, CAGL0H10362g, CAGL0H10428g, RAD6, CAGL0I00374g, CAGL0I00660g, CAGL0I00858g, CAGL0I01320g, CAGL0I01496g, CAGL0I01848g, CAGL0I01958g, CAGL0I01980g, CAGL0I02046g, CAGL0I03564g, CAGL0I03652g, CAGL0I03674g, CAGL0I04004g, CAGL0I04224g,
CAGL0I04796g, CAGL0I04818g, CAGL0I04884g, CAGL0I04906g, CAGL0I04950g, CAGL0I04972g, CAGL0I05390g, CAGL0I05544g, CAGL0I05566g, CAGL0I05610g, CAGL0I05764g, CAGL0I06534g, CAGL0I06765g, CAGL0I06787g, CAGL0I06809g, CAGL0I06831g, CAGL0I07447g, RIB3, CAGL0I08239g, CAGL0I08305g, CAGL0I08547g, CAGL0I08987g, CAGL0I09328g, CAGL0I09372g, CAGL0I09460g,
CAGL0I09482g, CAGL0I09856g, CAGL0I10010g, CAGL0I10428g, MCM1, CAGL0I10791g, CAGL0I10813g, CAGL0I10989g, CAGL0J00341g, CAGL0J00583g, CAGL0J00605g, ADH2, CAGL0J02530g, CAGL0J02552g, CAGL0J03124g, CAGL0J03146g, CAGL0J03608g, CAGL0J04048g, CAGL0J04422g, CAGL0J04598g, CAGL0J04950g, CAGL0J05346g, CAGL0J05852g, CAGL0J05940g, CAGL0J05962g,
CAGL0J06006g, MEP2, CBK1, CAGL0J06402g, CAGL0J06424g, CAGL0J06468g, CAGL0J06622g, CAGL0J06908g, CAGL0J06974g, CAGL0J07348g, CAGL0J07480g, CAGL0J08228g, CAGL0J08250g, CAGL0J09790g, CAGL0J10296g, CAGL0J10626g, CAGL0J10978g, CAGL0J11132g, CAGL0J11198g, CAGL0J11220g, CAGL0J11638g, CAGL0J11682g, CAGL0J11726g, CAGL0K00231g, CAGL0K00275g,
CAGL0K00583g, CAGL0K00605g, CAGL0K01067g, CAGL0K01793g, CAGL0K01859g, CAGL0K02541g, CAGL0K02629g, CAGL0K02739g, CAGL0K02915g, CAGL0K02959g, CAGL0K03333g, CAGL0K04147g, VHT1, CAGL0K04631g, CAGL0K04653g, CAGL0K05093g, CAGL0K05247g, CAGL0K05445g, CAGL0K05687g, CAGL0K05813g, CAGL0K05819g, CAGL0K06303g, CAGL0K06633g, CAGL0K07315g, CAGL0K07436g,
CAGL0K07766g, CAGL0K07788g, CAGL0K08206g, CAGL0K08514g, CAGL0K08602g, CAGL0K08646g, CAGL0K08844g, CAGL0K08866g, CAGL0K08910g, CAGL0K09394g, CAGL0K09504g, CAGL0K09526g, CAGL0K09548g, CAGL0K10494g, CAGL0K10626g, CAGL0K10714g, CAGL0K10879g, CAGL0K10978g, CAGL0K11044g, CAGL0K11319g, CAGL0K11550g, CAGL0K11572g, VPH2, CAGL0K11616g, CAGL0K11836g,
PST2, CAGL0K11968g, CAGL0K12298g, CAGL0K12628g, CAGL0K12782g, CAGL0K12826g, CAGL0L00205g, CAGL0L00227g, CAGL0L00429g, CAGL0L00649g, CAGL0L00957g, CAGL0L01111g, CAGL0L01309g, CAGL0L01485g, CAGL0L01507g, CAGL0L01529g, CAGL0L01551g, CAGL0L01793g, CAGL0L01991g, CAGL0L02013g, CAGL0L02079g, CAGL0L02519g, CAGL0L02915g, SET3, CAGL0L03157g,
CAGL0L03223g, GAP1, CAGL0L03333g, CAGL0L03410g, RKI1, CAGL0L04048g, CAGL0L04092g, CAGL0L04136g, CAGL0L04268g, CAGL0L04312g, CAGL0L04400g, CAGL0L04708g, CAGL0L04796g, CAGL0L04818g, CAGL0L05280g, ATG1, CAGL0L06072g, CAGL0L06490g, CAGL0L06820g, CAGL0L06974g, CAGL0L07040g, CAGL0L07238g, DUN1, CAGL0L07348g, CAGL0L08250g,
CAGL0L08272g, CAGL0L08844g, CAGL0L09108g, CAGL0L09152g, CAGL0L09174g, SUT2, CAGL0L09581g, CAGL0L09647g, CAGL0L09823g, CAGL0L09911g, CAGL0L10164g, CAGL0L10186g, CAGL0L10208g, CAGL0L10252g, CAGL0L10318g, CAGL0L10648g, CAGL0L11154g, FPR3, CAGL0L11990g, CAGL0L12144g, CAGL0L12276g, CAGL0L12298g, CAGL0L12320g, CAGL0L13200g, CAGL0M00902g,
SWR1, CAGL0M02079g, CAGL0M02783g, CAGL0M03377g, CAGL0M03685g, CAGL0M03729g, CAGL0M03993g, CAGL0M04367g, CAGL0M04829g, CAGL0M04983g, CAGL0M05137g, CAGL0M05423g, CAGL0M05445g, CAGL0M05687g, CAGL0M06105g, CAGL0M06171g, HHT2, HHF2, CAGL0M06699g, CAGL0M07007g, CAGL0M07183g, CAGL0M08074g, CAGL0M08932g, CAGL0M09086g, CAGL0M10021g,
CAGL0M11066g, CAGL0M11616g, CAGL0M12012g, CAGL0M12727g, CAGL0M12859g, CAGL0M13123g, CAGL0M13365g, CAGL0M13761g, CAGL0M14003g, CCT8, CDC21, CDC48, CPR1, CPR6, CTF19, CWP1.1, CYN1, EPA10, EPA15, ERG1, FES1, GAS4, GDB1, GLK1, GLT1,
GND1, GRE2(A), GRE3, HBN1, HEM2, HIS3, HMT1, HOG1, HSP78, HXT4/6/7, HXT6/7, ILV5, INO1, INO2, INO4, LEU2, LSC2, LSP1, LYS12, LYS21, LYS9, MET13, MET6, MRP10, MUP1,
OYE2, PGM1, PHO88, PIL1, PLB2, RFS1, PUP2, PWP1, PWP7, RFA1, RPN10, RPN4, SCL1, SCM4, STR3, SUE1, SWI4, TAL1, TKL1, TPS1, TPS2, TRX2, UGP1, UTR2, YCF1,
YPS6, YPS8, ZWF1

RNA-seq analysis - WT vs TF Deletion (indirect evidence; PMID 32571817). Strain KUE100. Condition:  Grown in BM until mid-exponential phase. Cells were transferred to fresh medium containing 150 mg/L of fluconazole and harvested after 1h of incubation. Transcription factor gene deletion. Genes negatively regulated (446):
ACO1, APE1, ARG1, ARO3, ATP1, AWP2, BMH1(A), BMT6, CAGL0A01001g, CAGL0A01045g, CAGL0A01221g, CAGL0A01474g, CAGL0A03212g, CAGL0A03740g, CAGL0A04081g, CAGL0A04191g, CAGL0B00594g, CAGL0B01100g, CAGL0B02123g, CAGL0B02137r, CAGL0B02343g, CAGL0B02431g, CAGL0B02453g, CAGL0B02717g, CAGL0B02860g,
CAGL0B03509g, CAGL0B03520r, CAGL0B03619g, CAGL0B03663g, CAGL0B03773g, CAGL0B03861g, CAGL0B04323g, CAGL0B04433g, IDP2, CAGL0C00781g, CAGL0C01325g, CAGL0C01595g, CAGL0C02651g, CAGL0C02673g, CAGL0C02827g, CAGL0C02893g, CAGL0C03069g, SDH2, FRE6, CAGL0C03432r, CAGL0C04048g, NTH2, CAGL0C04543g, CAGL0C04785g, CAGL0C05027g,
CAGL0C05511g, CAGL0D00374g, CAGL0D00418g, CAGL0D00462g, CAGL0D00627r, CAGL0D00748g, CAGL0D01276g, CAGL0D01606g, CAGL0D01892g, CAGL0D02101r, CAGL0D03300g, CAGL0D03322g, CAGL0D03982g, CAGL0D04180g, GCV1, CAGL0D04752g, CAGL0D05082g, CAGL0D05280g, CAGL0D06512g, KGD2, CAGL0E01353g, CAGL0E01507g, CAGL0E01705g, CAGL0E02035g, CAGL0E02255g,
CAGL0E02321g, CAGL0E02343g, CAGL0E02915g, CAGL0E03201g, CAGL0E03740g, CAGL0E03762g, CAGL0E04004g, CAGL0E04114g, CAGL0E04356g, CAGL0E04774g, CAGL0E05456g, CAGL0E05566g, CAGL0E05632g, CAGL0E05654g, CAGL0E06292g, CAGL0E06600g, CAGL0F00407g, CAGL0F01177g, CAGL0F01221g, CAGL0F01969g, CAGL0F03003g, CAGL0F03641g, CAGL0F04521g, CAGL0F04631g, CAGL0F04807g,
CAGL0F04917g, CAGL0F05093g, CAGL0F05709g, CAGL0F06391g, FET3, CAGL0F06523g, CAGL0F07513g, CAGL0F07557g, CAGL0F08745g, CAGL0F09053g, CAGL0G00264g, CAGL0G00330g, CAGL0G00858g, CAGL0G01474g, CAGL0G01738g, IDH1, CAGL0G02871g, CAGL0G02882r, CAGL0G03531g, CAGL0G04433g, CAGL0G04631g, CAGL0G04763g, CAGL0G05093g, CAGL0G05269g, IPT1,
CAGL0G05544g, CAGL0G05566g, CAGL0G05610g, CAGL0G05632g, CAGL0G05896g, CAGL0G05951r, CAGL0G05962g, CAGL0G06182g, CAGL0G06732g, CAGL0G07249g, CAGL0G07271g, CAGL0G08019g, CAGL0G08195g, CAGL0G08602g, CAGL0G08646g, KGD1, RPL9B, CAGL0G08844g, CAGL0G08866g, CAGL0G08954g, CAGL0G09064g, CAGL0G09273g, CAGL0G09515g, CAGL0G09603g, CAGL0H01419g,
CAGL0H02563g, CAGL0H03311g, CAGL0H03399g, CAGL0H03410r, CAGL0H03905g, YCP4, CIT1, CAGL0H04235g, CAGL0H04851g, FBP1, PCK1, CAGL0H06655g, CAGL0H06787g, CAGL0H07491g, CAGL0H08217g, CAGL0H08393g, CAGL0H08778g, CAGL0H08866g, CAGL0H08888g, CAGL0H09152g, CAGL0H09460g, CAGL0H10054g, CAGL0H10076g, CAGL0H10098g, CAGL0H10164g,
CAGL0H10384g, CAGL0I00748g, CAGL0I00814g, CAGL0I01342g, CAGL0I02354g, CAGL0I03300g, CAGL0I03344g, CAGL0I03872g, SUT1, CAGL0I04510g, CAGL0I04704r, CAGL0I04752g, CAGL0I04774g, CAGL0I05874g, CAGL0I05934g, CAGL0I06644g, FTR1, CAGL0I07117g, CAGL0I07139g, IDH2, CAGL0I07249g, CAGL0I07293g, CAGL0I07689g, CAGL0I07865g, CAGL0I08305g,
CAGL0I08503g, CAGL0I08591g, CAGL0I08745g, CAGL0I09009g, CAGL0I09262g, SHM1, CAGL0I09570g, CAGL0I09592g, CAGL0I09680g, CAGL0I09702g, CAGL0I09724g, CAGL0I10670g, CAGL0I10747g, CAGL0I10791g, CAGL0J00275g, CAGL0J01661g, CAGL0J01870g, CAGL0J01980g, CAGL0J01994r, CAGL0J02002g, CAGL0J02376g, ICL1, MGE1, CAGL0J03872g, CAGL0J03883r,
CAGL0J03894g, CAGL0J04136g, CAGL0J04246g, CAGL0J04268g, CAGL0J04466g, CAGL0J05038g, ZAP1, CAGL0J05258g, CAGL0J06050g, CAGL0J06374g, CAGL0J06402g, CAGL0J07502g, CAGL0J08074g, CAN1, CAGL0J08184g, CAGL0J08547g, CAGL0J09328g, CAGL0J09416g, CAGL0J09460g, CAGL0J09988g, CAGL0J10318g, CAGL0J11242g, IPI3, CAGL0J11352g, CAGL0J11462g,
CAGL0J11506g, CAGL0J11792g, CAGL0K01961r, CAGL0K01969g, CAGL0K02090r, CAGL0K02145g, CAGL0K02233g, CAGL0K02277g, CAGL0K02321g, CAGL0K02519g, CAGL0K03459g, CAGL0K03465g, CAGL0K03663g, KSS1, CAGL0K04191g, CAGL0K04235g, RME1, CAGL0K04301g, CAGL0K04367g, CAGL0K04433g, CAGL0K04873g, CAGL0K05049g, CAGL0K05063r, CAGL0K05071g, CAGL0K05995g,
CAGL0K06105g, CAGL0K06215g, CAGL0K06237g, CAGL0K07271g, CAGL0K07337g, CAGL0K07348g, CAGL0K07381g, CAGL0K07458g, GAT1, CAGL0K08052g, CAGL0K08338g, HAP4, CAGL0K09306g, CAGL0K09372g, CAGL0K09922g, CAGL0K10142g, CAGL0K10164g, CAGL0K10604g, CAGL0K11880g, CAGL0K12210g, CAGL0K12254g, CAGL0L00157g, CAGL0L00649g, EFG2, CAGL0L01831g,
CAGL0L02167g, CAGL0L02321g, CAGL0L02453g, CAGL0L02827g, GAP1, CAGL0L03377g, MLS1, CAGL0L05676g, CAGL0L05742g, CAGL0L06776g, CAGL0L06798g, CAGL0L07546g, CAGL0L07766g, CAGL0L08044r, CAGL0L08206g, CAGL0L08448g, TPO4, CAGL0L10989r, CAGL0L11000g, CAGL0L11902g, CAGL0L13068g, CAGL0L13222g, CAGL0M00572g, SAC7, CAGL0M01650g,
TEC1, CAGL0M01914g, CAGL0M02101g, CAGL0M02123g, CAGL0M02145g, CAGL0M02167g, CAGL0M02629g, CAGL0M02640r, CAGL0M02651g, CAGL0M02915g, CAGL0M03245g, CAGL0M03487g, KRE1, CAGL0M04499g, CAGL0M05049g, CAGL0M05599g, CAGL0M05841g, CAGL0M05871r, CAGL0M05995g, CAGL0M06237g, CAGL0M06457g, CAGL0M06479g, CAGL0M06809g, CAGL0M06882r, PDR12,
CAGL0M07315g, EFG1, CAGL0M07942g, CAGL0M08558g, CAGL0M09229g, ATG16, CAGL0M09713g, CAGL0M09889g, CAGL0M10395g, CAGL0M10417g, CAGL0M11660g, CAGL0M11902g, CAGL0M11924g, CAGL0M11990g, CAGL0M12001g, CAGL0M12100g, CAGL0M12188g, FLC2, CAGL0M12551g, CAGL0M14091g, CAR2, CDR1, CRH1, CRZ1, CTS1,
CWP1.1, CWP1.2, DUG3, DUR3, EGT2, ENO1, EPA1, EPA13, EPA3, FCY2, FCY21, FEN1, FLO8, FPS1, GAS1, GAS5, GLM6, HFD1, HIS1, HOM3, HSP12, HXT1, HXT3, KAR2, MET15,
MET3, MIG1, MSN4, MT-I, MT-II, MTD1, MUP1, OAZ1, PDH1, PEX1, PEX21, PEX24, PHO8, PHO84, PHO86, PIR1, PIR2, PIR3, PMA1, PST1, QDR2, RCN2, RSB1, RTA1, SCW4,
SDT1, SIT1, SSR1, SUN4, TLC1, TPO1_1, TPO1_2, TPO3, TRR2, TSA1, UTR2, VAR1, YHB1, YOR1, YPS1, YPS2, YPS3, YPS7, YPS9, tL(CAA)1, VHR1

RNA-seq analysis - WT vs TF Deletion (indirect evidence; PMID 32571817). Strain KUE100. Condition:  Grown in BM until mid-exponential phase. Cells were transferred to fresh medium and harvested after 1h of incubation. Transcription factor gene deletion. Genes negatively regulated (594):
AMT1, AQR1, ATF2, AWP2, BMH1(A), BMT1, BMT2, BMT7, CAGL0A00517g, CAGL0A00539g, CAGL0A00583g, CAGL0A00737g, CAGL0A00781g, CAGL0A01474g, CAGL0A01716g, OCH1, PEP1, CAGL0A02046g, CAGL0A03058g, CAGL0A03212g, CAGL0A03586g, CAGL0A04081g, CAGL0A04213g, CAGL0A04257g, CAGL0B00616g,
CAGL0B00792g, CAGL0B02035g, CAGL0B02343g, CAGL0B02519g, CAGL0B02755g, CAGL0B02761g, CAGL0B03861g, CAGL0B04433g, SET2, CAGL0C00319g, CAGL0C00715g, CAGL0C00759g, CAGL0C01309g, CAGL0C01353g, CAGL0C01375g, CAGL0C01463g, CAGL0C02167g, CAGL0C02541g, CAGL0C02651g, CAGL0C02673g, MDM10, CAGL0C02827g, CAGL0C02893g, CAGL0C03384r, CAGL0C03509g,
CAGL0C03553g, CAGL0C03740g, HHF1, NTH2, CAGL0C04543g, CAGL0C05489g, CAGL0C05511g, CAGL0D00374g, CAGL0D00462g, CAGL0D01474g, CAGL0D01914g, CAGL0D02101r, SSK1, CAGL0D03278g, CAGL0D03300g, CAGL0D03322g, CAGL0D03938g, CAGL0D04004g, CAGL0D04422g, CAGL0D04510g, CAGL0D04686g, CAGL0D04708g, CAGL0D04730g, CAGL0D04774g, CAGL0D05082g,
CAGL0D05324g, CAGL0D05566g, CAGL0D05852g, CAGL0E01353g, CAGL0E01397g, CAGL0E01485g, CAGL0E01507g, CAGL0E01529g, CAGL0E01617g, CAGL0E01639g, CAGL0E01705g, CAGL0E02255g, CAGL0E02321g, CAGL0E02915g, CAGL0E02937g, RIM4, CAGL0E03740g, CAGL0E03762g, CAGL0E04114g, CAGL0E04290g, CAGL0E04774g, CAGL0E04928g, INO80, CAGL0E05148g, CAGL0E05236g,
CAGL0E05258g, KRE5, CAGL0E05456g, CAGL0E05478g, CAGL0E05566g, CAGL0E05588g, CAGL0E05654g, CAGL0E06116g, CAGL0E06292g, CAGL0E06336g, CAGL0E06600g, CAGL0F00913g, CAGL0F01177g, CAGL0F02013g, CAGL0F02365g, CAGL0F02519g, CAGL0F02541g, CAGL0F02805g, CAGL0F03003g, CAGL0F03641g, CAGL0F03707g, CAGL0F04499g, CAGL0F04521g, CAGL0F04631g, CAGL0F04741g,
CAGL0F04785g, CAGL0F04807g, CAGL0F05093g, CAGL0F05329g, CAGL0F05379g, CAGL0F05687g, CAGL0F06435g, CAGL0F06589g, CAGL0F07117g, CAGL0F07491g, CAGL0F07799g, CAGL0F08393g, CAGL0F08745g, CAGL0F08833g, CAGL0F08855g, CAGL0F08965g, CAGL0F09053g, CAGL0F09075g, CAGL0G00264g, CAGL0G00352g, CAGL0G00374g, CAGL0G00484g, CAGL0G00550g, CAGL0G00792g, CHS5,
CAGL0G00858g, CAGL0G01100g, CAGL0G01122g, CAGL0G01232g, CAGL0G01320g, CAGL0G01474g, CAGL0G02893g, ASK10, CAGL0G03267g, CAGL0G03531g, CAGL0G04433g, SET4, CAGL0G04631g, CAGL0G04719g, CAGL0G04763g, CAGL0G04785g, CAGL0G05093g, CAGL0G05269g, IPT1, CAGL0G05544g, CAGL0G05632g, CAGL0G05764g, CAGL0G05896g, CAGL0G05951r, CAGL0G06182g,
CAGL0G06270g, CAGL0G06842g, CAGL0G07601g, CAGL0G07975g, CAGL0G08019g, CAGL0G08338g, CAGL0G08382g, CAGL0G08602g, CAGL0G08778g, CAGL0G08844g, CAGL0G08866g, CAGL0G08954g, CAGL0G09273g, CAGL0G09295g, CAGL0G09515g, CAGL0G09537g, CAGL0G09603g, CAGL0H00418g, CAGL0H00737g, CAGL0H01265g, SSD1, CAGL0H01331g, CAGL0H01441g, CAGL0H01639g, CAGL0H01661g,
CAGL0H02255g, CAGL0H02519g, YCP4, CAGL0H04477g, CAGL0H04851g, CAGL0H05313g, CAGL0H05379g, CAGL0H05423g, CAGL0H05995g, CAGL0H06468r, CAGL0H06721g, CAGL0H07623g, CAGL0H07645g, CAGL0H08261g, CAGL0H08305g, CAGL0H08393g, CAGL0H08580g, CAGL0H08778g, CAGL0H08844g, CAGL0H08866g, CAGL0H08888g, CAGL0H08910g, CAGL0H09108g, CAGL0H09130g, CAGL0H09328g,
CAGL0H09394g, CAGL0H09636g, CAGL0H09812g, CAGL0H10054g, CAGL0H10076g, CAGL0H10098g, CAGL0H10202g, CAGL0H10208g, CAGL0H10560g, CAGL0I00528g, CAGL0I00550g, PEP12, CAGL0I01342g, CAGL0I02354g, CAGL0I02684g, CAGL0I03872g, CAGL0I03894g, SUT1, CAGL0I04510g, CAGL0I04664g, CAGL0I04752g, CAGL0I04774g, CAGL0I05478g, CAGL0I05934g, CAGL0I06248g,
CAGL0I06644g, CAGL0I07249g, CAGL0I07271g, HAL9, CAGL0I07865g, CAGL0I07997g, CAGL0I08503g, CAGL0I08591g, CAGL0I08745g, CAGL0I09680g, CAGL0I09702g, CAGL0I09724g, CAGL0I10406g, CAGL0J00253g, CAGL0J00363g, CAGL0J00715g, CAGL0J01529g, CAGL0J01870g, CAGL0J02398g, CAGL0J02750g, CAGL0J02970g, CAGL0J03256g, CAGL0J03960g, CAGL0J04136g, CAGL0J04466g,
CAGL0J04752g, CAGL0J06050g, CAGL0J07502g, CAGL0J07744g, CAGL0J08184g, CAGL0J08294g, CAGL0J08316g, CAGL0J08349g, CAGL0J08371g, CAGL0J08437g, CAGL0J08481g, CAGL0J08547g, CAGL0J09394g, CAGL0J09416g, CAGL0J09460g, CAGL0J09680g, CAGL0J10318g, CAGL0J10758g, CAGL0J11110g, CAGL0J11176g, CAGL0J11242g, CAGL0J11352g, CAGL0J11462g, CAGL0J11506g, CAGL0J11704g,
CAGL0J11792g, CAGL0K00671g, CAGL0K00737g, CAGL0K01639g, CAGL0K01705g, OSH2, CAGL0K01961r, CAGL0K01969g, CAGL0K02145g, CAGL0K02277g, CAGL0K02365g, CAGL0K02651g, CAGL0K02761g, CAGL0K03003g, CAGL0K03025g, CAGL0K03047g, CAGL0K03179g, CAGL0K03223g, LAF1, CAGL0K03459g, CAGL0K03487g, CAGL0K03663g, CAGL0K03927g, KSS1, CAGL0K04191g,
CAGL0K04213g, CAGL0K04235g, RME1, CAGL0K04301g, CAGL0K04323g, CAGL0K04367g, CAGL0K04411g, CAGL0K04433g, CAGL0K04455g, CAGL0K04719g, CAGL0K04807g, CAGL0K04873g, NOX1, CAGL0K06237g, CAGL0K06853g, CAGL0K07161g, CAGL0K07271g, CAGL0K07348g, CAGL0K07381g, CAGL0K07458g, GAT1, CAGL0K07700g, CAGL0K07986g, CAGL0K08008g, CAGL0K08272g,
CAGL0K08338g, CAGL0K08558g, CAGL0K08822g, CAGL0K09020g, CAGL0K09152g, CAGL0K09372g, CAGL0K09878g, CAGL0K09922g, CAGL0K10142g, CAGL0K10164g, CAGL0K12254g, CAGL0K12892g, CAGL0L00157g, CAGL0L00715g, CAGL0L01199g, CAGL0L01573g, EFG2, CAGL0L01831g, CAGL0L01892r, CAGL0L02101g, CAGL0L02167g, CAGL0L02321g, CAGL0L02453g, CAGL0L02827g, CAGL0L03047g,
CAGL0L03377g, CAGL0L03674g, CAGL0L03685r, CAGL0L03696g, CAGL0L03916g, CAGL0L04884g, CAGL0L05016g, CAGL0L05038g, CAGL0L05082g, CAGL0L05522g, TRK1, CAGL0L05720g, CAGL0L05786g, CAGL0L06446g, CAGL0L06776g, CAGL0L06864g, CAGL0L07480g, CAGL0L07810g, CAGL0L07920g, CAGL0L08008g, CAGL0L08044r, CAGL0L08052g, CAGL0L08140g, CAGL0L08547g, HAA1,
CAGL0L09867g, CAGL0L10043g, CAGL0L10362g, CAGL0L10538g, TPO4, CAGL0L11000g, CAGL0L11132g, CAGL0L11572g, CAGL0L11814g, CAGL0L11836g, CAGL0L11902g, CAGL0L13222g, CAGL0L13244g, CAGL0M01496g, SAC7, TEC1, CAGL0M01914g, CAGL0M02101g, CAGL0M02145g, CAGL0M02167g, CAGL0M02299g, SPP1, CAGL0M03135g, CAGL0M03157g, CAGL0M03179g,
CAGL0M03245g, CAGL0M03399g, CAGL0M03564r, CAGL0M04125g, KRE1, CAGL0M04499g, CAGL0M05027g, CAGL0M05049g, CAGL0M05159g, CAGL0M05841g, CAGL0M05863g, CAGL0M05871r, CAGL0M05885g, CAGL0M06017g, CAGL0M06039g, CAGL0M06347g, CAGL0M06435g, CAGL0M06457g, CAGL0M06479g, CAGL0M06545g, CAGL0M06567g, CAGL0M06633g, CAGL0M06765g, CAGL0M06787g, CAGL0M06809g,
PDR12, CAGL0M07315g, CAGL0M07447g, CAGL0M07612g, EFG1, CAGL0M07697r, CAGL0M08206g, CAGL0M08552g, CAGL0M08558g, CAGL0M09108g, CAGL0M09449g, CAGL0M09493g, CAGL0M09515g, CAGL0M09713g, CAGL0M09889g, CAGL0M10395g, CAGL0M10417g, CAGL0M11462g, CAGL0M11660g, CAGL0M11770g, CAGL0M11902g, CAGL0M11924g, CAGL0M11990g, CAGL0M12001g, FLC2,
CAGL0M12617g, CAGL0M12925g, CAGL0M13541g, CAGL0M14047g, CAGL0M14091g, CAR2, CCH1, CDR1, CNA1, CNB1, CNH1, COX1, CRH1, CRZ1, CTS1, CWP1.2, Cgai1, Cgai2, Cgai3, DAP1, DUG3, DUR3, EGT2, EPA1, EPA13,
EPA2, EPA3, FCY2, FKS2, FKS3, FLO8, FPS1, GAS1, GAS3, GLM5, GLM6, GLN3, GPM1, GRX7, HFD1, HHT1, HOM3, HSP12, HST2, HXT1, HXT14, HXT3, HXT5, KNH1, KRE29,
LEM3, LSU, MCX1, MED1, MET1, MET3, MET8, MT-I, MT-II, MUK1, MYO3, NOP8, OAZ1, PAN1, PDR1, PEX1, PEX21, PEX6, PFK1, PFK2, PHM8, PHO86, PHO87, PIR1, PIR2,
PIR3, PKH2, PLB1, PMA1, PRO3, PST1, PUP1, PWP4, PWP6, QDR2, RCN2, RGR1, RHO4, RHR2, ROM2, RSB1, RTA1, SCW4, SDT1, SIT1, SLT2, SNF2, SNF3, SRO7, STB5,
STV1, SUN4, TIR2, TLC1, TNA1, TNR2, TPO1_1, TPO1_2, TPO3, TRR2, TSA1, UTR4, VPS27, WAR1, YAP6, YAP7, YPS1, YPS3, VHR1

RNA-seq analysis - WT vs TF Deletion (indirect evidence; PMID 32571817). Strain KUE100. Condition:  Grown in BM until mid-exponential phase. Cells were transferred to fresh medium containing 150 mg/L of fluconazole and harvested after 1h of incubation. Transcription factor gene deletion. Genes positively regulated (342):
AP1, AQY1, AUS1, BNR1, CAGL0A01089g, CAGL0A02255g, CAGL0A02728g, CAGL0A02750g, CAGL0A03993g, CAGL0A04675g, CAGL0A04719g, CAGL0A04807g, CAGL0A04829g, CAGL0B00286g, CAGL0B00308g, CAGL0B00330g, CAGL0B00715g, CAGL0B00748g, CAGL0B01078g, CAGL0B03113g, CAGL0B03201g, CAGL0B03289g, HAP1A, CAGL0B03465g, CAGL0B05049g,
CAGL0C00946g, CAGL0C01155g, CAGL0C02123g, CAGL0C03740g, CAGL0C04587g, CAGL0C04631g, CAGL0C04933g, CAGL0C05005g, CAGL0C05577g, CAGL0D00198g, CAGL0D00572g, CAGL0D00924g, CAGL0D00946g, CAGL0D02486g, CAGL0D02761g, CAGL0D03058g, CAGL0D03344g, CAGL0D03630g, CAGL0D03652g, CAGL0D03806g, CAGL0D06006g, CAGL0D06292g, CAGL0D06622g, CAGL0E02497g, CAGL0E03828g,
CAGL0E03850g, CAGL0E04224g, CAGL0E04312g, CAGL0E04488g, CAGL0E06490g, FET4, CAGL0F00209g, CAGL0F01089g, CAGL0F01199g, CAGL0F02101g, CAGL0F02233g, CAGL0F03113g, CAGL0F03135g, CAGL0F03157g, TEC2, CAGL0F04477g, CAGL0F04697g, CAGL0F05181g, CAGL0F07051g, CAGL0F07293g, CAGL0F07821g, CAGL0F07887g, CAGL0F08239g, CAGL0F08943g, CAGL0F08965g,
ERG26, CAGL0G00748g, CAGL0G00946g, CAGL0G01672g, CAGL0G01694g, CAGL0G01804g, CAGL0G02541g, CAGL0G03223g, CAGL0G03883g, CAGL0G04037g, SET4, CAGL0G04697g, CAGL0G05247g, CAGL0G05511g, CAGL0G05720g, CAGL0G06006g, CAGL0G06314g, CAGL0G06468g, CAGL0G06930g, CAGL0G09779g, CAGL0G09999g, CAGL0H00264g, CAGL0H00572g, CAGL0H00594g, CAGL0H01551g,
CAGL0H01793g, CAGL0H02387g, CAGL0H02651g, CAGL0H03003g, CAGL0H03113g, CAGL0H03575g, CAGL0H04037g, CAGL0H04675g, CAGL0H04785g, CAGL0H05005g, CAGL0H05071g, CAGL0H05137g, CAGL0H06105g, CAGL0H06545g, CAGL0H06919g, CAGL0H07007g, CAGL0H07139g, CAGL0H09350g, CAGL0H09504g, CAGL0H09548g, CAGL0H09680g, CAGL0H09768g, CAGL0H09944g, CAGL0H09988g, CAGL0H10186g,
CAGL0H10274g, CAGL0H10428g, CAGL0I00286g, CAGL0I00330g, RAD6, CAGL0I00374g, CAGL0I00506g, CAGL0I01694g, CAGL0I01958g, CAGL0I02046g, CAGL0I02420g, CAGL0I02794g, ERG24, CAGL0I03102g, CAGL0I03520g, CAGL0I03674g, CAGL0I03850g, CAGL0I04224g, CAGL0I04884g, CAGL0I04906g, CAGL0I04950g, CAGL0I05390g, CAGL0I05544g, CAGL0I05764g, CAGL0I06787g,
CAGL0I06809g, CAGL0I08239g, CAGL0I08899g, CAGL0I09394g, CAGL0I09460g, CAGL0I09966g, CAGL0I10010g, CAGL0I10428g, CAGL0I10923g, CAGL0I10967g, CAGL0J00297g, CAGL0J00341g, CAGL0J00583g, CAGL0J00605g, CAGL0J01507g, ERG28, CAGL0J03542g, CAGL0J03916g, CAGL0J04312g, CAGL0J04422g, CAGL0J04642g, CAGL0J05346g, CAGL0J05720g, CAGL0J05852g, CAGL0J05874g,
CAGL0J05962g, CAGL0J06270g, CAGL0J06358g, CAGL0J06490g, CAGL0J06908g, CAGL0J06996g, CAGL0J07282g, CAGL0J07304g, CAGL0J07326g, CAGL0J08140g, CAGL0J08822g, CAGL0J09262g, CAGL0J10296g, CAGL0J10626g, ERG7, CAGL0K00275g, CAGL0K00297g, CAGL0K00429g, CAGL0K00451g, CAGL0K02629g, CAGL0K03333g, CAGL0K03927g, ERG25, VHT1, YPD1,
EMI1, CAGL0K06303g, CAGL0K06369g, CAGL0K06545g, CAGL0K07315g, CAGL0K07678g, SUS1, CAGL0K07766g, CAGL0K08294g, CAGL0K08844g, CAGL0K08866g, CAGL0K08910g, CAGL0K09504g, CAGL0K09526g, CAGL0K09548g, CAGL0K10098g, CAGL0K10120g, CAGL0K10252g, CAGL0K10318g, CAGL0K10494g, CAGL0K10626g, CAGL0K10879g, CAGL0K11110g, CAGL0K11814g, CAGL0K12100g,
CAGL0K12122g, CAGL0K12298g, CAGL0K12760g, CAGL0K12782g, CAGL0L00227g, CAGL0L00473g, CAGL0L01111g, CAGL0L01309g, CAGL0L01485g, CAGL0L01507g, CAGL0L01639g, CAGL0L02079g, CAGL0L02541g, CAGL0L03201g, CAGL0L03828g, CAGL0L04312g, CAGL0L05874g, CAGL0L06072g, CAGL0L07238g, DUN1, CAGL0L07634g, CAGL0L08250g, CAGL0L08822g, CAGL0L08844g, CAGL0L08866g,
CAGL0L09152g, CAGL0L09174g, CAGL0L09493g, CAGL0L10186g, CAGL0L10208g, CAGL0L10318g, CAGL0L10692g, CAGL0L11154g, FPR3, CAGL0L12276g, CAGL0L13134g, HIR3, CAGL0M00396g, CAGL0M00616g, SWR1, CAGL0M01320g, CAGL0M01958g, CAGL0M02079g, CAGL0M03366g, CAGL0M03377g, CAGL0M03993g, CAGL0M04257g, CAGL0M04829g, CAGL0M04983g, CAGL0M05137g,
CAGL0M05687g, CAGL0M05951g, CAGL0M06105g, CAGL0M06171g, CAGL0M06853g, SOL2, CAGL0M07007g, CAGL0M08756g, CAGL0M08954g, CAGL0M10285g, ERG27, CAGL0M12859g, CAGL0M13123g, CAGL0M13695g, CAGL0M13761g, CAGL0M14003g, CDC48, CPR1, CPR6, CST6, CYN1, EPA15, EPA23, EPA9, ERG1,
ERG11, ERG2, ERG3, ERG4, ERG6, FES1, FRDS1, GLK1, GRE2(A), GRE2(B), HIS3, HSP78, HXT6/7, IRC5, LIG4, MET28, MFalpha, NCP1, OYE2, PEX8, PHO88, PUP2, PWP7, RIF1, RPN10,
RPN4, SAH1, SAM2, SCL1, SPO72, SSU, STE3, STR3, TRX2, UPC2A, UPC2B, VPS15, YAP3, YCA1, YCF1, YPS6, tS(UGA)3mt
